Scytalone
KEGG compound C00779
Also called: 3,4-Dihydro-3,6,8-trihydoroxy-1(2H)-napthalenone

Properties
Formula: C10H10O4
Exact mass: 194.0579
Mol weight: 194.18

Reactions
Scytalone + NADP+ <=> 1,3,6,8-Naphthalenetetrol + NADPH + H+ (R02906, EC 1.1.1.252)
Scytalone <=> 1,3,8-Naphthalenertriol + H2O (R02907, EC 4.2.1.94)

Cross-references
CAS: 49598-85-8
PubChem: 4040
ChEBI: 16945
NIKKAJI: J20.775F
